RUNX1T1
Organism: Homo sapiens

Complexes listed under this subunit:
1. RUNX1T1 x2 [PDB; PDB:1wq6]